Ortholog: pertactin
KEGG ortholog K12681
Symbol: prn

[Pathways]
  Pertussis (map05133)

[Functional classification]
  KEGG Orthology (KO) > Brite Hierarchies > Protein families: signaling and cellular processes > Transporters
  KEGG Orthology (KO) > Brite Hierarchies > Protein families: signaling and cellular processes > Secretion system
  Transporters > Other transporters > Pores ion channels
  Secretion system > Type V secretion system > Autotransporter-1 (AT-1) family

[Cross-references]
  TC: 1.B.12.2.1

[References]
  Kerr JR and Matthews RC. Bordetella pertussis infection: pathogenesis, diagnosis, management, and the role of protective immunity. Eur J Clin Microbiol Infect Dis 19:77-88 (2000) doi:10.1007/s100960050435
  Henderson IR et al. Type V protein secretion pathway: the autotransporter story. Microbiol Mol Biol Rev 68:692-744 (2004) doi:10.1128/MMBR.68.4.692-744.2004
